CRLs represent the largest subfamily of RING finger domain E3 ligases
The NEDD8 Conjugation Pathway and Its Relevance in Cancer Biology and Therapy. Teresa A. Soucy, et al. Genes Cancer. 2010 Jul;1(7):708-716. PMC3092238, F2

CRLs represent the largest subfamily of RING finger domain E3 ligases. These multisubunit ligases consist of a core cullin protein tightly associated with the RING finger domain–containing protein RBX1/2. Various interchangeable adaptor and receptor components facilitate diverse substrate recognition. The cullin protein must be modified by NEDD8 to activate holoenzyme ubiquitin ligase activity. Neddylation, similar to ubiquitination, is initiated by a specific E1 for NEDD8, NAE. NAE utilizes ATP to form NEDD8 adenylate; the NEDD8 is subsequently transferred to a specific cysteine within NAE, forming a NAE-NEDD8 thioester before transthiolation to the active site cysteine of UBC12 or UBE2F, E2s specific for the NEDD8 pathway. Conjugation of NEDD8 to cullin activates the ubiquitin ligase activity of the CRL, and removal of NEDD8 by the COP9 signalosome facilitates dissociation of CRL components. Unneddylated cullin-RING complexes bind to CAND1 until recruited to form a new CRL. The NAE-specific inhibitor MLN4924 forms a covalent adduct with NEDD8 in a reaction catalyzed by NAE, locking the enzyme in an inactive state.
